MNXR179331: ETHYL-RXN

Reaction: L-dehydroascorbic acid (MNXM1108062) + CO2 (MNXM13) + hydrogen cyanide (MNXM727657) + ethene (MNXM740127) = 1-aminocyclopropane-1-carboxylate (MNXM1128) + L-ascorbate (MNXM727871) + O2 (MNXM735438)
Not balanced or not checked.

The same reaction in each source database:
- ModelSEED rxn30664 (ETHYL-RXN; reac_316): O2 + L-Ascorbate + 1-Aminocyclopropane-1-carboxylate = CO2 + HCN + Dehydroascorbate + Ethylene
